Therapeutic potential of NR4A1 in cancer: Focus on metabolism
Therapeutic potential of NR4A1 in cancer: Focus on metabolism. Shan Deng, et al. Front Oncol. 2022;12:972984. PMC9424640, F7

The roles of NR4A1 in regulating T cell. In AML, the inhibition of COX2/NR4A1/CTNNB1 signaling pathway can increase the produce of CD8+ T cell to rescue anti-cancer immunity. In melanoma, β-AR agonist inhibits NR4A1 and its downstream glycolysis to mediate CD8+T cell activity.

Automatic matches of the figure's words to Homo sapiens gene names (unchecked): MT-CO2, CD34, MSC, NR4A1
